Possible Homo sapiens genes, matched automatically to the figure's text: TLR4, TLR2, TLR6, MYD88, TLR3, TLR7
Possible Mus musculus genes, matched automatically to the figure's text: Tlr4, Tlr2, Tlr6, Myd88, Tlr3, Tlr7

Caption: Role of Toll-like receptors during RSV infection. Stimulation of TLR4 with RSV F glycoprotein in a TRIF- or MyD88-dependent signaling pathway induces production of type I interferon or proinflammatory cytokines. TLR2/6, which are activated by RSV, enhance production of type I interferon or proinflammatory cytokines through a MyD88-mediated pathway. TLR7, localized in the endosome, recognizes the RSV ssRNA genome and activates expression of type I interferon and proinflammatory cytokine genes via a MyD88-mediated signaling pathway. Endosomal TLR3 detects RSV dsRNA, an RSV replication intermediate, and then induces production of type I interferon or proinflammatory cytokines in a TRIF-dependent signaling pathway. Abbreviations: TLR, Toll-like receptor; MyD88, myeloid differentiation primary response 88; TRIF, TIR-domain-containing adaptor-inducing interferon-beta; IRF, interferon regulatory factor; NF-κB, nuclear factor-κB.
Paper: Innate immune recognition of respiratory syncytial virus infection. Tae Hoon Kim, et al. BMB Rep. 2014 Apr;47(4):184-191. PMC4163887, F1
Pathway figure: Role of Toll-like receptors during RSV infection
